YNCJ0014C (SGD:S000006715)
GO-CAM causal activity model. Organism: Saccharomyces cerevisiae S288C.

Annotated activities:
- YNCJ0014C acts in translational elongation [PMID 9023104]
- YNCJ0014C has triplet codon-amino acid adaptor activity [PMID 9023104]
Other statements:
- YNCJ0014C (located in cytosol) [PMID 9023104]